# C1b-C2b:*-*:C1c+C2c-C1c+C2c; N2a-N1a:*-*:C2c-C2c
KEGG reaction class RC03274 (atom-type changes at the reaction centre, the different atoms and the matched atoms)

[Substrate-product pairs]
- (2Z,4S,5R)-2-Amino-4,5,6-trihydroxyhex-2-enoate / (4S,5R)-4,5,6-Trihydroxy-2-iminohexanoate

[Reactions]
- (2Z,4S,5R)-2-Amino-4,5,6-trihydroxyhex-2-enoate <=> (4S,5R)-4,5,6-Trihydroxy-2-iminohexanoate (R10774)
